Triacylglycerol (16:0/18:1(11Z)/18:1(11Z)) (cpd30565) in ModelSEED biochemistry

Formed in:
- 1,2-Diacyl-sn-glycerol (1-hexadecanoyl,2-(11Z)-octadecenoyl, 16:0/18:1(11Z)) + (11Z)-octadecenoyl-coa <=> CoA + Triacylglycerol (16:0/18:1(11Z)/18:1(11Z)) (rxn34801)
- 1,2-Diacyl-sn-glycerol (1-hexadecanoyl,2-(11Z)-octadecenoyl, 16:0/18:1(11Z)) + 1-hexadecanoyl,2-(11Z)-octadecenoyl-sn-glycerol 3-phosphate <=> 1-hexadecanoyl-sn-glycerol 3-phosphate + Triacylglycerol (16:0/18:1(11Z)/18:1(11Z)) (rxn35023)
- 1,2-Diacyl-sn-glycerol (1-hexadecanoyl,2-(11Z)-octadecenoyl, 16:0/18:1(11Z)) + 1-(11Z)-octadecenoyl,2-(11Z)-octadecenoyl-sn-glycerol 3-phosphate <=> 1-octadec-11-enoyl-sn-glycerol 3-phosphate + Triacylglycerol (16:0/18:1(11Z)/18:1(11Z)) (rxn35024)
- 1,2-Diacyl-sn-glycerol (1-hexadecanoyl,2-(11Z)-octadecenoyl, 16:0/18:1(11Z)) + 1-(9Z)-octadecenoyl,2-(11Z)-octadecenoyl-sn-glycerol 3-phosphate <=> 1-octadec-9-enoyl-sn-glycerol 3-phosphate + Triacylglycerol (16:0/18:1(11Z)/18:1(11Z)) (rxn35025)
Consumed in:
- H2O + Triacylglycerol (16:0/18:1(11Z)/18:1(11Z)) <=> H+ + octadecenoate + 1,2-Diacyl-sn-glycerol (1-hexadecanoyl,2-(11Z)-octadecenoyl, 16:0/18:1(11Z)) (rxn35095)